Pathway figure: Transforming growth factorB (TGFB) signaling pathway
Paper: TGF-β Signaling and the Role of Inhibitory Smads in Non-small Cell Lung Cancer. Hyo-Sung Jeon, et al. J Thorac Oncol. ;5(4):417-419. PMC3637970, F1
Candidate Homo sapiens genes, from OCR of the figure and alias matching: SMAD6, SMAD7, SMAD2, SMAD3, SMAD4, ID1, TF

Caption: Schematic diagram of transforming growth factor-β (TGF-β) signaling pathway. TGF-β signaling is initiated by the binding of TGF-β to its receptors, transforming growth factor-β receptor I (TGF-β RI) and transforming growth factor-β receptor II (TGF-β RII), and receptor tyrosine kinase activation which then phosphorylates Smad2/3. Activated Smad2/3 regulates gene expression of Smad4 and other transcription factors (TF). Feedback regulation is mediated by Smad6/7, which interferes the binding of Smad2/3 to TGF-β receptors and inhibits transcription. Both Smad6 and Smad7 are in turn induced by TGF-β and regulated by Smad ubiquitin regulatory factors (Smurfs). Synthetic inhibitors inactivate the TGF-β pathway by inhibition of receptor enzymatic activity.
